ABHD3 (Homo sapiens): relations recorded in Comparative Toxicogenomics Database
Pathway Commons computed the links between genes from records about chemicals. Many just mean that two genes share a chemical or a treatment in the cited papers.

ABHD3 has its expression controlled by NOG [PMID 27188386]; PPARA [PMID 16197558]; PPARD [PMID 16197558]; PPARG [PMID 16197558].
ABHD3 is affected by 17beta-estradiol [PMID 20106945]; 17beta-hydroxy-5alpha-androstan-3-one [PMID 29581250]; 2-palmitoylglycerol [PMID 37199045]; 7,12-dimethyltetraphene [PMID 21527772]; Arsenic Trioxide [PMID 27829220]; Clofop [PMID 16197558]; GW 501516 [PMID 16197558]; Resveratrol [PMID 23557933]; acrylamide [PMID 32763439]; actinomycin D [PMID 21527772]; avobenzone [PMID 31016361]; benzo[a]pyrene [PMID 27901495]; bisphenol A [PMID 29275510, 30816183, 34947998]; calcitriol [PMID 16002434, 21592394]; cannabidiol [PMID 27918106]; ciglitazone [PMID 16197558]; cisplatin [PMID 27392435, 27594783]; cobalt dichloride [PMID 19376846]; copper(II) sulfate [PMID 19549813]; cyclophosphamide [PMID 21527772]; cyclosporin A [PMID 20106945, 27989131]; dorsomorphin [PMID 27188386]; entinostat [PMID 26272509, 27188386]; ethyl methanesulfonate [PMID 23649840]; formaldehyde [PMID 23649840].
ABHD3 is affected by mercury dibromide [PMID 26272509, 27188386]; methyl methanesulfonate [PMID 23649840]; naphthoquinone [PMID 23811387]; p-chloromercuribenzoic acid [PMID 26272509, 27188386]; paracetamol [PMID 29067470, 33387578]; phenobarbital [PMID 19084549, 19159669]; phenylmercury acetate [PMID 26272509, 27188386]; silicon dioxide [PMID 25895662]; sulforaphane [PMID 31838189]; testosterone [PMID 21592394]; trichostatin A [PMID 24935251]; valproic acid [PMID 17963808, 19101580, 23179753, 24935251, 25192806, 25979313 and 4 more].